# ANPR-A receptor complex
Organism: Homo sapiens
Complex Portal accession: CPX-35
Also called: NPR1 receptor complex
Assembly: Homodimer

Dimeric receptor complex expressed in the atrium. Binding of the ligand AMP in response to atrial distension (high blood volume) plays a major role in the regulation of blood pressure and salt-fluid volume homeostasis. Binding of atrial natriuretic peptide ANP to ANPR-A dimer activates the receptor and stimulates its guanylate cyclase activity, thereby elevating intracellular cGMP levels. cGMP, in return mediates the hormonal actions through cGMP-regulated ion channels, protein kinases and phosphodiesterases. The end result is a reduction in blood volume and, therefore, a reduction in cardiac output and systemic blood pressure.

Properties: The ANPR-A dimer complex is composed of two ANPR-A molecules. The ANPR-A monomer has a membrane-distal and a membrane-proximal domain, each consisting of a central beta-sheet surrounded by alpha helices. The ANPR-A monomers form a head-to-head dimer through their membrane distal domains. The membrane-distal domains also bind chloride ions, necessary for ANP binding. ANP binding induces structural changes to the ANPR-A dimer. These involve a shift of the relative positions of the two ANPR-A monomers. This brings two active sites of the GCase domains to optimal proximity and orientation, thereby giving rise to the GCase catalytic activity.

Gene Ontology: guanylate cyclase activity (GO:0004383); receptor guanylyl cyclase signaling pathway (GO:0007168); regulation of blood pressure (GO:0008217); natriuretic peptide receptor activity (GO:0016941); peptide binding (GO:0042277); ANPR-A receptor complex (GO:1990620)

Components:
- NPR1 (Atrial natriuretic peptide receptor 1, UniProt P16066), 2 copies

Ligands: Chloride ion (CHEBI:15422); ATP (CHEBI:15422); ANP (P01160-PRO_0000001494)
EC: 4.6.1.2
Rhea reactions: RHEA:13665
Reactome: R-HSA-6784600
Evidence: biological system reconstruction evidence based on orthology evidence used in manual assertion (ECO:0005544)
References: PMID 14600147, PMID 15117952, PMID 10894551